Reaction: H2O + O2 + 2-Aminopurine <-> H2O2 + 2-Amino-7,9-dihydropurin-8-one (SABIO-RK)

Bos taurus: xanthine oxidase (EC 1.17.3.2), XDH (P80457). Source: Xanthine oxidase from human liver: purification and characterization (PMID 3010873).
  - 2-Aminopurine + H2O + O2 => 2-Amino-7,9-dihydropurin-8-one + H2O2; tissue milk; rate law Michaelis-Menten; pH 6.8, 37 °C; Vmax 1.15e-05 ± 5.833e-07 mol s^-1 g^-1, Km(2-Aminopurine) 8e-06 ± 1e-06 M
Homo sapiens: xanthine oxidase (EC 1.17.3.2), XDH (P47989). Source: Xanthine oxidase from human liver: purification and characterization (PMID 3010873).
  - O2 + H2O + 2-Aminopurine => 2-Amino-7,9-dihydropurin-8-one + H2O2; tissue liver; rate law Michaelis-Menten; pH 6.8, 37 °C; Km(2-Aminopurine) 5e-06 ± 7e-07 M, Vmax 1.15e-05 ± 5.833e-07 mol s^-1 g^-1